Relations of Homo sapiens ALG2 in Comparative Toxicogenomics Database, through Pathway Commons
This database curates links between chemicals and genes. Its gene-to-gene pairs are inferred by rule, often only because both genes are linked to the same chemical, so the cited papers may not show a direct effect.

ALG2 has its state changed by ADRA1A [PMID 18997320, 20030735]; ADRA1B [PMID 18997320, 20030735]; ADRA1D [PMID 18997320, 20030735]; ADRA2A [PMID 18997320, 20030735]; ADRA2B [PMID 18997320, 20030735]; ADRA2C [PMID 18997320, 20030735]; AGT [PMID 18331727, 18997320]; AKT1 [PMID 16094411, 18997320]; ATP2B1 [PMID 16452157, 18997320]; ATP2B4 [PMID 16452157, 18997320]; BDKRB1 [PMID 18997320]; BDKRB2 [PMID 15363968, 17571167, 18054572, 18997320]; C5 [PMID 18997320, 19284563, 19346296]; CA1 [PMID 18997320, 23720494]; CASR [PMID 17041782, 18997320, 19781536, 21562303]; CAV3 [PMID 18997320, 21294223]; CCL11 [PMID 10984371, 18997320]; CCL13 [PMID 10984371, 18997320]; CCL2 [PMID 10984371, 16771778, 18997320]; CCL5 [PMID 10984371, 18997320]; CCL7 [PMID 10984371, 18997320]; CCR10 [PMID 12055238, 18997320]; CCR4 [PMID 12055238, 18997320]; CCR8 [PMID 12055238, 18997320]; CCR9 [PMID 12055238, 18997320].
ALG2 has its state changed by CD28 [PMID 14607919, 18997320]; CHRM1 [PMID 12456425, 18997320]; CHRNA7 [PMID 18997320, 21051662, 21715663]; CHRNB2 [PMID 18997320, 21715663]; CXCL10 [PMID 18997320, 25833952]; CXCL12 [PMID 10984371, 11872090, 18997320]; CXCL2 [PMID 18997320, 25833952]; CXCL5 [PMID 18997320, 25833952]; CXCL8 [PMID 10984371, 11298490, 15748943, 18997320]; CXCL9 [PMID 12517959, 18997320, 25833952]; CXCR1 [PMID 11298490, 12055238, 18997320]; CXCR2 [PMID 11298490, 18997320, 25833952]; CXCR3 [PMID 12055238, 12517959, 18997320, 25833952]; CXCR4 [PMID 12055238, 18997320]; CXCR5 [PMID 12055238, 18997320]; CYP2E1 [PMID 18997320, 19028543]; CYSLTR1 [PMID 8014876, 9934474, 10391245, 10462554, 10509933, 11093801 and 6 more]; CYSLTR2 [PMID 11093801, 18997320]; EDN1 [PMID 18997320, 19429182]; EGF [PMID 1502195, 11527950, 18997320]; F2 [PMID 2125206, 18997320, 22244921]; F2RL1 [PMID 16793902, 17571167, 18997320]; F2RL3 [PMID 16702038, 18997320]; GPBAR1 [PMID 18997320, 23022524]; HCAR3 [PMID 18997320, 19237584].
ALG2 has its state changed by HRH1 [PMID 2419744, 11238657, 18997320, 19443731, 32061592]; HRH4 [PMID 11181941, 17507084, 18997320]; HSPA1B [PMID 16513158, 18997320]; IFNA1 [PMID 16005709, 18997320]; IFNA13 [PMID 16005709, 18997320]; IFNG [PMID 18997320, 19306086, 23747339, 26609140]; IL1A [PMID 1502195, 9278552, 18997320]; IL1B [PMID 1502195, 18997320, 23747339]; IL6 [PMID 16513158, 18997320, 20471814, 21333594]; ITPR1 [PMID 17241155, 18997320]; KCNN4 [PMID 14985237, 18997320]; KDR [PMID 18997320]; KNG1 [PMID 10535458, 15363968, 18054572, 18997320]; LEP [PMID 10965932, 18997320]; MCOLN1 [PMID 18997320, 20864526]; MIR182 [PMID 18997320, 22045813]; MIR183 [PMID 18997320, 22045813]; MIR96 [PMID 18997320, 22045813]; NBDY [PMID 18997320, 23720494]; NGB [PMID 18997320, 19154338]; OR1D2 [PMID 18997320, 21454470]; P2RX3 [PMID 12694404, 18997320]; P2RX7 [PMID 18997320]; P2RY1 [PMID 12694404, 18997320]; P2RY2 [PMID 18997320].
ALG2 has its state changed by P2RY4 [PMID 12694404, 18997320]; PAFAH1B1 [PMID 15001556, 18997320]; PDGFB [PMID 18997320, 19576918]; PKD1 [PMID 15001556, 18997320]; PKD2 [PMID 15001556, 18997320]; PLA2G1B [PMID 15528384, 18997320]; PON2 [PMID 16141008, 18997320]; PPCDC [PMID 18997320, 23720494]; PRKCE [PMID 16793902, 18997320]; PRKD1 [PMID 15471852, 18997320]; PSEN1 [PMID 18997320, 21239495]; PTGDR2 [PMID 16256979, 18997320]; PTGIR [PMID 18997320]; PTH [PMID 16094769, 18997320]; RYR1 [PMID 16372898, 18719443, 18997320, 19191329]; SCT [PMID 1220513, 18997320]; SLC11A2 [PMID 18997320, 19306086]; SLC30A1 [PMID 18615482, 18997320]; SLC30A2 [PMID 17065149, 17126599, 17349999, 18997320, 19494234, 19496757]; SLC30A3 [PMID 17349999, 18997320]; SLC30A5 [PMID 17234632, 18997320]; SLC30A8 [PMID 16984975, 18997320]; SLC39A1 [PMID 11301334, 12888280, 14525987, 15322118, 17126599, 18997320 and 1 more]; SLC39A4 [PMID 12801924, 14709598, 15322118, 17126599, 17202136, 18997320]; SLC39A6 [PMID 12839489, 17126599, 18272141, 18997320].
ALG2 has its state changed by SLC39A8 [PMID 18390834, 18997320]; SPHK1 [PMID 18997320]; STIM1 [PMID 18439569, 18997320]; TGFA [PMID 9263032, 11527950, 18997320]; TGFB1 [PMID 15703175, 18997320]; TNF [PMID 7532385, 16513158, 18704935, 18997320, 19306086, 23747339 and 1 more]; TRPA1 [PMID 17314320, 17684094, 18997320, 19507004]; TRPC1 [PMID 18997320, 24953315]; TRPC6 [PMID 11535132, 14551041, 18997320, 21562303]; TRPM2 [PMID 18997320, 22036725]; TRPM7 [PMID 18997320, 19515901, 30770447]; TRPV1 [PMID 11606325, 16597917, 17332266, 17508023, 18997320, 19602228]; TRPV2 [PMID 18997320]; TRPV4 [PMID 18355916, 18997320]; TRPV5 [PMID 18997320, 23747339, 23968883]; TRPV6 [PMID 17292493, 18997320, 19996302, 21146870, 30170189]; VEGFA [PMID 14551041, 18997320, 30524369].
ALG2 is affected by 17beta-estradiol [PMID 21453500]; 17beta-hydroxy-5alpha-androstan-3-one [PMID 29581250]; Ca ++; Copper [PMID 20971185]; Delta(9)-tetrahydrocannabinol [PMID 18454173]; Lactic Acid [PMID 30851411]; Resveratrol [PMID 23557933]; Salinomycin [PMID 19682730]; Zinc deficiency; amiodarone [PMID 19774075]; benzene [PMID 19162166]; benzo[a]pyrene [PMID 32717239]; bisphenol A [PMID 30816183, 32528016, 34947998, 36232920]; bisphenol F [PMID 34186270]; cisplatin [PMID 19561079]; cyclosporin A [PMID 20106945, 21632981, 25270620, 25562108, 27989131]; ivermectin [PMID 32959892]; leflunomide [PMID 28988120]; nickel atom [PMID 25583101]; progesterone [PMID 21453500]; sunitinib [PMID 31533062]; valproic acid [PMID 29154799].